iCstr1054FB23 (BioModels MODEL2304270001): Biotin metabolism
Organism: Corynebacterium striatum
4 reactions and 3 genes.

reaction | equation | compartment | EC | gene rule | PMID
6-carboxyhexanoate-CoA ligase | ATP + Coenzyme A + Pimelate => AMP + Pimeloyl-CoA + Diphosphate | default | 6.2.1.14 | I6I11_03640 | -
8-amino-7-oxononanoate synthase | L-Alanine + H+ + Pimeloyl-CoA <=> 8-Amino-7-oxononanoate + CO2 + Coenzyme A | default | 2.3.1.47 | - | -
Adenosylmethionine-8-amino-7-oxononanoate transaminase | 8-Amino-7-oxononanoate + S-Adenosyl-L-methionine <=> S-Adenosyl-4-methylthio-2-oxobutanoate + 7,8-Diaminononanoate | default | 2.6.1.62 | I6I11_09465 | -
Dethiobiotin synthase | ATP + CO2 + 7,8-Diaminononanoate => ADP + Dethiobiotin + 3 H+ + Phosphate | default | 6.3.3.3 | I6I11_09460 | -

Genes: I6I11_09465, I6I11_03640, I6I11_09460